Transport systems of one family in the Transporter Classification Database (Recognized transporters of unknown biochemical mechanism).

Microcin uptake permease, SbmA Gram-negative bacteria SbmA of E. coli (P0AFY6)
Substrates: peptide, microcin
Protein: sbmA (P0AFY6) - Peptide antibiotic transporter SbmA - Escherichia coli (strain K12) - 8 TMS - Cell inner membrane / Multi-pass membrane protein
PMIDs: 9278503, 16738553, 3543211, 15919996

Bacteroid development protein, BacA; probably a peptide/bleomycin uptake transporter (Ardissone et al., 2011; Marlow et al., 2009). The bacterial BacA protein is essential for bacteroid differentiation in legumes producing nodule-specific cysteine-rich peptides (NCRs), which induce the terminal differentiation of the bacteria into bacteroids (Haag et al. 2013). This protein and others in this family are homologous to the membrane constituents of 3.A.1.203 family in the ABC superfamily in TCDB.
Example: BacA of Rhizobium meliloti (Q08120) [Gram-negative bacteria]
Substrates: peptide, bleomycin A2
Protein: bacA (Q08120) - Bacteroid development protein BacA - Rhizobium meliloti (strain 1021) (Ensifer meliloti) (Sinorhizobium meliloti) - 8 TMS - Cell inner membrane / Multi-pass membrane protein
PMIDs: 8393417, 11481431

SmbA/BacA-like transporter, SBT
Example: SBT of Cryptosporidium muris (B6AF79) [Eukaryotes]
Substrates: peptide
Protein: B6AF79 - SbmA/BacA-like family protein - Cryptosporidium muris (strain RN66) - 5 TMS

BacA peptide/bleomycin uptake porter (Marlow et al., 2009).
Example: BacA of Brucella abortus (Q9KI15) [Bacteria]
Substrates: peptide, bleomycin A2
Protein: Q9KI15 - BacA - Brucella abortus - 8 TMS
PMIDs: 10741969, 15805518

Bacteroides development protein, BacA (Maruya and Saeki, 2010).
Example: BacA of Mesorhizobium loti (Q986E2) [Proteobacteria]
Substrates: peptide
Protein: Q986E2 - Bacteroid development protein; BacA - Rhizobium loti (strain MAFF303099) - 9 TMS

The entry described above is The Peptide Uptake Permease (PUP) Family (TC 9.A.18).